Equation: cyclohexa-1,5-diene-1-carbonyl-CoA + H2O = 6-hydroxycyclohex-1-ene-1-carbonyl-CoA
Left side:
- cyclohexa-1,5-diene-1-carbonyl-CoA [cyclohexa-1,5-diene-1-carbonyl-CoA(4−)]: CHEBI:57374; formula C28H38N7O17P3S, charge -4; SMILES CC(C)(COP(=O)([O-])OP(=O)([O-])OC[C@H]1O[C@@H](n2cnc3c(N)ncnc32)[C@H](O)[C@@H]1OP(=O)([O-])[O-])[C@@H](O)C(=O)NCCC(=O)NCCSC(=O)C1=CCCC=C1
- H2O [water]: CHEBI:15377; formula H2O, charge 0; SMILES O
Right side:
- 6-hydroxycyclohex-1-ene-1-carbonyl-CoA [6-hydroxycyclohex-1-ene-1-carbonyl-CoA(4−)]: CHEBI:57361; formula C28H40N7O18P3S, charge -4; SMILES CC(C)(COP(=O)([O-])OP(=O)([O-])OC[C@H]1O[C@@H](n2cnc3c(N)ncnc32)[C@H](O)[C@@H]1OP(=O)([O-])[O-])[C@@H](O)C(=O)NCCC(=O)NCCSC(=O)C1=CCCCC1O
Reaction SMILES (left to right): CC(C)(COP(=O)([O-])OP(=O)([O-])OC[C@H]1O[C@@H](N2C=NC3=C2N=CN=C3N)[C@H](O)[C@@H]1OP(=O)([O-])[O-])[C@@H](O)C(=O)NCCC(=O)NCCSC(=O)C1=CCCC=C1.[H]O[H]>>CC(C)(COP(=O)([O-])OP(=O)([O-])OC[C@H]1O[C@@H](N2C=NC3=C2N=CN=C3N)[C@H](O)[C@@H]1OP(=O)([O-])[O-])[C@@H](O)C(=O)NCCC(=O)NCCSC(=O)C1=CCCCC1O
Status: approved, chemically balanced.

Enzymes curated in Swiss-Prot (1 proteins, 1 organisms):
- Thauera aromatica: dch (O87873)

Literature: PMID:9738901, PMID:17122342, PMID:8436125, PMID:8990279

Enzyme classification: EC 4.2.1.100, cyclohexa-1,5-dienecarbonyl-CoA hydratase
Gene Ontology function: GO:0018823 cyclohexa-1,5-dienecarbonyl-CoA hydratase activity
Cross-references: MetaCyc 4.2.1.100-RXN; KEGG R05597
Rhea entry RHEA:21856.
